EC 3.6.1.56: 2-hydroxy-dATP diphosphatase (BRENDA) (part 1 of 2)
Reaction: 2-hydroxy-dATP + H2O = 2-hydroxy-dAMP + diphosphate
Class: Hydrolases > Acting on acid anhydrides > In phosphorus-containing anhydrides
Synonyms: (2'-deoxy) ribonucleoside 5'-triphosphate pyrophosphohydrolase, hMTH1, MTH1, MTH2, NUDT1
MetaCyc pathways: 8-oxo-(d)GTP detoxification I; 8-oxo-(d)GTP detoxification II; dZTP biosynthesis
KEGG pathways: Biosynthesis of secondary metabolites; Purine metabolism
BRENDA pathways: purine metabolism

Yamaguchi, H.; Kajitani, K.; Dan, Y.; Furuichi, M.; Ohno, M.; Sakumi, K.; Kang, D.; Nakabeppu, Y. MTH1, an oxidized purine nucleoside triphosphatase, protects the dopamine neurons from oxidative damage in nucleic acids caused by 1-methyl-4-phenyl-1,2,3,6-tetrahydropyridine (2006), Cell Death Differ., 13, 551-563.
Organisms: Homo sapiens, Mus musculus
Protein: NUDT1 (P36639) [Homo sapiens]; Nudt1 (P53368) [Mus musculus]
Natural substrates and products: 2-hydroxy-dATP + H2O -> 2-hydroxy-dAMP + diphosphate (MTH1 protects cells from H2O2-induced cell dysfunction and death by hydrolyzing oxidized purine nucleotides including 8-oxo-dGTP and 2-OH-dATP. These alterations may be partly attributed to a mitochondrial dysfunction) [Homo sapiens]
Substrates and products: 2-hydroxy-dATP + H2O -> 2-hydroxy-dAMP + diphosphate [Homo sapiens]; 8-oxo-dGTP + H2O -> 8-oxo-dGMP + diphosphate (this enzyme is a 2-hydroxy-dATP diphosphatase that also exhibits activity with 8-oxo-dGTP) [Homo sapiens]
Function: physiological function (MTH1 protects the dopamine neurons from oxidative damage in the nucleic acids, especially in the mitochondrial DNA of striatal nerve terminals of dopamine neurons) [Mus musculus]
Variants: D119A (mutant enzyme shows no hydrolytic activity with 2-hydroxy-dATP. Specific activity with 8-oco-dGTP is 139% of wild-type activity) [Homo sapiens]; W117Y (mutant enzyme shows hydrolytic acitivity with 8-oxo-dGTP. Specific activity with 2-hydroxy-dATP is 86% of wild-type activity) [Homo sapiens]
Names used: MTH1 [Mus musculus, Homo sapiens]

Kajitani, K.; Yamaguchi, H.; Dan, Y.; Furuichi, M.; Kang, D.; Nakabeppu, Y. MTH1, an oxidized purine nucleoside triphosphatase, suppresses the accumulation of oxidative damage of nucleic acids in the hippocampal microglia during kainate-induced excitotoxicity (2006), J. Neurosci., 26, 1688-1698.
Organisms: Mus musculus
Function: physiological function (MTH1 efficiently suppresses the accumulation of 8-oxoguanine in both cellular DNA and RNA in the hippocampus, especially in microglia, caused by excitotoxicity (caused by the systemic administration of kainate))
Source tissue: hippocampus (excitotoxicity initiated by kainate administration results in an increase ofMTH1protein expression in the mouse hippocampus)

Cai, J.P.; Ishibashi, T.; Takagi, Y.; Hayakawa, H.; Sekiguchi, M. Mouse MTH2 protein which prevents mutations caused by 8-oxoguanine nucleotides (2003), Biochem. Biophys. Res. Commun., 305, 1073-1077.
Organisms: Mus musculus
Protein: Nudt15 (Q8BG93)
Natural substrates and products: 8-oxo-dGTP + H2O -> 8-oxo-dGMP + diphosphate (8-oxo-dGTP i.e. 8-oxo-7,8-dihydro-2'-deoxyguanosine 5'-triphosphate. This enzyme is a 2-hydroxy-dATP diphosphatase that also exhibits activity with 8-oxo-dGTP)
Substrates and products: 8-oxo-dGTP + H2O -> 8-oxo-dGMP + diphosphate (8-oxo-dGTP i.e. 8-oxo-7,8-dihydro-2'-deoxyguanosine 5'-triphosphate. The MTH2 protein prevents mutations caused by 8-oxoguanine nucleotides. This enzyme is a 2-hydroxy-dATP diphosphatase that also exhibits activity with 8-oxo-dGTP)
KM: 0.032 mM for 8-oxo-dGTP (pH and temperature not specified in the publication)
Cloning: expression in Escherichia coli. Expression of cDNA for mMTH2 reduces significantly the elevated level of spontaneous mutation frequency of Escherichia coli mutT(-) cells
Names used: MTH2

Bialkowski, K.; Kasprzak, K.S. Cellular 8-oxo-7,8-dihydro-2'-deoxyguanosine 5'-triphosphate pyrophosphohydrolase activity of human and mouse MTH1 proteins does not depend on the proliferation rate (2004), Free Radic. Biol. Med., 37, 1534-1541.
Organisms: Homo sapiens, Mus musculus
Source tissue: breast cancer cell line (MTH1 expression is not associated with proliferation rate) [Homo sapiens]; colonic cancer cell line (MTH1 expression is not associated with proliferation rate) [Homo sapiens]; leukemia cell line (MTH1 expression is not associated with proliferation rate) [Homo sapiens]; liver (normal mouse livers and hepatectomized regenerating livers. MTH1 expression is not associated with proliferation rate) [Mus musculus]; lung cancer cell line (MTH1 expression is not associated with proliferation rate) [Homo sapiens]; melanoma cell line (MTH1 expression is not associated with proliferation rate) [Homo sapiens]; ovary cancer cell line (MTH1 expression is not associated with proliferation rate) [Homo sapiens]; renal cancer cell line (MTH1 expression is not associated with proliferation rate) [Homo sapiens]
Names used: MTH1 [Mus musculus, Homo sapiens]

Hori, M.; Satou, K.; Harashima, H.; Kamiya, H. Suppression of mutagenesis by 8-hydroxy-2'-deoxyguanosine 5'-triphosphate (7,8-dihydro-8-oxo-2'-deoxyguanosine 5'-triphosphate) by human MTH1, MTH2, and NUDT5 (2010), Free Radic. Biol. Med., 48, 1197-1201.
Organisms: Homo sapiens
Protein: NUDT1 (P36639)
Function: malfunction (the knockdown of the MTH1, MTH2, and NUDT5 proteins increases the A:T to C:G substitution mutations induced by 8-hydroxy-dGTP. In addition, the increase in the induced mutation frequency is more evident in the triple-knockdown cells); physiological function (all three of the human MTH1, MTH2, and NUDT5 proteins act as a defense against the mutagenesis induced by oxidized dGTP)
Names used: MTH1

Sakumi, K.; Furuichi, M.; Tsuzuki, T.; Kakuma, T.; Kawabata, S.; Maki, H.; Sekiguchi, M. Cloning and expression of cDNA for a human enzyme that hydrolyzes 8-oxo-dGTP, a mutagenic substrate for DNA synthesis (1993), J. Biol. Chem., 268, 23524-23530.
Organisms: Homo sapiens
Protein: NUDT1 (P36639)
Natural substrates and products: 8-oxo-dGTP + H2O -> 8-oxo-dGMP + diphosphate (the enzyme is responsible for preventing misincorporation of 8-oxoguanine into DNA. The enzyme protects genetic information from the untoward effects of endogenous oxygen radicals. This enzyme is a 2-hydroxy-dATP diphosphatase that also exhibits activity with 8-oxo-dGTP)
Substrates and products: 8-oxo-dGTP + H2O -> 8-oxo-dGMP + diphosphate (8-oxo-dGTP i.e. 8-oxo-7,8-dihydro-2'-deoxyguanosine 5'-triphosphate. This enzyme is a 2-hydroxy-dATP diphosphatase that also exhibits activity with 8-oxo-dGTP)
Subunits: x * 17900, SDS-PAGE
Molecular weight: 17900 Da (x * 17900, SDS-PAGE)
pH optimum: 8 (assay at)
Temperature optimum: 30 °C (assay at)
Cloning: when the human cDNA is expressed in Escherichia coli mutT- mutant cells, there is a significant amount of 8-oxo-dGTPase activity
Names used: MTH1; NUDT1

Kakuma, T.; Nishida, J.; Tsuzuki, T.;, Sekiguchi, M. Mouse MTH1 protein with 8-oxo-7,8-dihydro-2'-deoxyguanosine 5'-triphosphatase activity that prevents transversion mutation. cDNA cloning and tissue distribution (1995), J. Biol. Chem., 270, 25942-25948.
Organisms: Mus musculus
Protein: Nudt1 (P53368)
Natural substrates and products: 8-oxo-dGTP + H2O -> 8-oxo-dGMP + diphosphate (8-oxo-7,8-dihydro-2'-deoxyguanosine 5'-triphosphate (8-oxo-dGTP) is formed in the nucleotide pool of a cell during normal cellular metabolism, and when it is incorporated into DNA causes mutation. Organisms possess 8-oxo-dGTPase, an enzyme that specifically degrades 8-oxo-dGTP to 8-oxo-dGMP. This enzyme is a 2-hydroxy-dATP diphosphatase that also exhibits activity with 8-oxo-dGTP)
Substrates and products: 8-oxo-dGTP + H2O -> 8-oxo-dGMP + diphosphate (8-oxo-dGTP i.e. 8-oxo-7,8-dihydro-2'-deoxyguanosine 5'-triphosphate. This enzyme is a 2-hydroxy-dATP diphosphatase that also exhibits activity with 8-oxo-dGTP)
Source tissue: embryonic stem cell (high level of activity); large intestine (high level of activity); liver (high level of activity); thymus (high level of activity)
Subunits: x * 18000, SDS-PAGE; x * 17896, calculated from sequence
Molecular weight: 17896 Da (x * 17896, calculated from sequence); 18000 Da (x * 18000, SDS-PAGE)
Cloning: expressed in Escherichia coli mutT2 mutant cells devoid of their own 8-oxo-dGTPase activity

Fujikawa, K.; Kamiya, H.; Yakushiji, H.; Fujii, Y.; Nakabeppu, Y.; Kasai, H. The oxidized forms of dATP are substrates for the human MutT homologue, the hMTH1 protein (1999), J. Biol. Chem., 274, 18201-18205.
Organisms: Homo sapiens
Natural substrates and products: 2-hydroxy-dATP + H2O -> 2-hydroxy-dAMP + diphosphate; 8-oxo-dGTP + H2O -> 8-oxo-dGMP + diphosphate (this enzyme is a 2-hydroxy-dATP diphosphatase that also exhibits activity with 8-oxo-dGTP)
Substrates and products: 2-hydroxy-dATP + H2O -> 2-hydroxy-dAMP + diphosphate (hydrolyzed more efficiently and with higher affinity than 8-oxo-dATP. Preferential hydrolysis of 2-oxo-dATP over 8-oxo-dGTP is observed at all of the pH values tested (pH 7.2 to pH 8.8). A 5fold difference in the hydrolysis efficiencies for 2-oxo-dATP over 8-oxo-dGTP is found at pH 7.2. In addition to the normal form of hMTH1 (valine 83), the variant form of the protein (methionine 83) also hydrolyzes 2-oxo-dATP more efficiently than 8-oxo-dGTP); 8-oxo-dATP + H2O -> 8-oxo-dAMP + diphosphate (hydrolyzed as efficiently as 8-oxo-dGTP); dGTP + H2O -> dGMP + diphosphate; no hydrolysis of (R)-8,5'-cyclodATP, 5-oxo-dCTP, and 5-formyl-dUTP
Inhibitors (-): 2'-deoxy-8-hydroxyguanosine 5'-triphosphate; 2-hydroxy-dADP (competitively inhibits both the 2-hydroxy-dATP hydrolase and 8-hydroxy-dGTP hydrolase activities of hMTH1); 8-oxo-dADP; 8-oxo-dGDP (competitively inhibits both the 2-hydroxy-dATP hydrolase and 8-hydroxy-dGTP hydrolase activities of hMTH1); 8-oxo-dGTP
Ki: 0.0002 mM for 8-oxo-dADP (pH 8.0, 30°C, inhibition of 8-oxo-dGTPase activity); 0.00022 mM for 8-oxo-dADP (pH 8.0, 30°C, inhibition of 2-hydroxy-dATPase activity); 0.00051 mM for 8-oxo-dGDP (pH 8.0, 30°C, inhibition of 8-oxo-dGTPase activity); 0.00072 mM for 8-oxo-dGDP (pH 8.0, 30°C, inhibition of 2-hydroxy-dATPase activity); 0.0097 mM for 2'-deoxy-8-hydroxyguanosine 5'-triphosphate (pH 8.0, 30°C, inhibition of 2-hydroxy-dATPase activity); 0.0129 mM for 8-oxo-dGTP (pH 8.0, 30°C, inhibition of 2-hydroxy-dATPase activity)
KM: 0.0083 mM for 2-hydroxy-dATP (pH 8.0, 30°C); 0.0139 mM for 8-oxo-dATP (pH 8.0, 30°C); 0.0152 mM for 8-oxo-dGTP (pH 8.0, 30°C); 5.7 mM for 2-hydroxy-dATP (pH 7.2, 30°C); 12.8 mM for 8-oxo-dGTP (pH 7.2, 30°C); 258 mM for dGTP (pH 8.0, 30°C)
kcat: 2.1 s-1 for 8-oxo-dGTP (pH 7.2, 30°C); 4.7 s-1 for 2-hydroxy-dATP (pH 7.2, 30°C); 10.8 s-1 for 8-oxo-dATP (pH 8.0, 30°C); 12.3 s-1 for 8-oxo-dGTP (pH 8.0, 30°C); 13.9 s-1 for 2-hydroxy-dATP (pH 8.0, 30°C); 15.7 s-1 for dGTP (pH 8.0, 30°C)
kcat/KM: 6 mM-1 s-1 for dGTP (pH 8.0, 30°C); 16 mM-1 s-1 for 8-oxo-dGTP (pH 7.2, 30°C); 78 mM-1 s-1 for 8-oxo-dATP (pH 8.0, 30°C); 81 mM-1 s-1 for 8-oxo-dGTP (pH 8.0, 30°C); 83 mM-1 s-1 for 2-hydroxy-dATP (pH 7.2, 30°C); 168 mM-1 s-1 for 2-hydroxy-dATP (pH 8.0, 30°C)
pH optimum: 7.7-8.8 (hydrolysis of 2-hydroxy-dATP); 7.7-8.2 (hydrolysis of 8-oxo-dGTP)
pH range: 7.2-8.8 (pH 7.2: about 60% of maximal activity, pH 8.8: about 95% of maximal activity, hydrolysis of 2-hydroxy-dATP); 7.7-8.8 (pH 7.2: about 15% of maximal activity, pH 7.7: about 95% of maximal activity, pH 8.8: about 50% of maximal activity, hydrolysis of 8-oxo-dGTP)
Names used: hMTH1

Sakai, Y.; Furuichi, M.; Takahashi, M.; Mishima, M.; Iwai, S.; Shirakawa, M.; Nakabeppu, Y. A molecular basis for the selective recognition of 2-hydroxy-dATP and 8-oxo-dGTP by human MTH1 (2002), J. Biol. Chem., 277, 8579-8587.
Organisms: Homo sapiens
Protein: NUDT1 (P36639) (sequence comparison with the Escherichia coli homolog, MutT, which hydrolyzes only 8-oxo-dGTP and 8-oxo-GTP but not oxidized forms of dATP or ATP)
Natural substrates and products: 2-hydroxy-ATP + H2O -> 2-hydroxy-AMP + diphosphate (8-oxo-dGTP i.e. 8-oxo-7,8-dihydro-2'-deoxyguanosine 5'-triphosphate. MTH1 hydrolyzes oxidized purine nucleoside triphosphates such as 8-oxo-dGTP, 8-oxo-dATP, 2-hydroxy-dATP, and 2-hydroxy-ATP to monophosphates, and thus avoids errors caused by their misincorporation during DNA replication or transcription, which may result in carcinogenesis or neurodegeneration); 2-hydroxy-dATP + H2O -> 2-hydroxy-dAMP + diphosphate (8-oxo-dGTP i.e. 8-oxo-7,8-dihydro-2'-deoxyguanosine 5'-triphosphate. MTH1 hydrolyzes oxidized purine nucleoside triphosphates such as 8-oxo-dGTP, 8-oxo-dATP, 2-hydroxy-dATP, and 2-hydroxy-ATP to monophosphates, and thus avoids errors caused by their misincorporation during DNA replication or transcription, which may result in carcinogenesis or neurodegeneration); 8-oxo-dATP + H2O -> 8-oxo-dAMP + diphosphate (8-oxo-dGTP i.e. 8-oxo-7,8-dihydro-2'-deoxyguanosine 5'-triphosphate. MTH1 hydrolyzes oxidized purine nucleoside triphosphates such as 8-oxo-dGTP, 8-oxo-dATP, 2-hydroxy-dATP, and 2-hydroxy-ATP to monophosphates, and thus avoids errors caused by their misincorporation during DNA replication or transcription, which may result in carcinogenesis or neurodegeneration); 8-oxo-dGTP + H2O -> 8-oxo-dGMP + diphosphate (8-oxo-dGTP i.e. 8-oxo-7,8-dihydro-2'-deoxyguanosine 5'-triphosphate. MTH1 hydrolyzes oxidized purine nucleoside triphosphates such as 8-oxo-dGTP, 8-oxo-dATP, 2-hydroxy-dATP, and 2-hydroxy-ATP to monophosphates, and thus avoids errors caused by their misincorporation during DNA replication or transcription, which may result in carcinogenesis or neurodegeneration. This enzyme is a 2-hydroxy-dATP diphosphatase that also exhibits activity with 8-oxo-dGTP)
Substrates and products: 2-hydroxy-dATP + H2O -> 2-hydroxy-dAMP + diphosphate (is more efficiently hydrolyzed to the monophosphate than is 8-oxo-dGTP); 8-oxo-dGTP + H2O -> 8-oxo-dGMP + diphosphate (8-oxo-dGTP i.e. 8-oxo-7,8-dihydro-2'-deoxyguanosine 5'-triphosphate. This enzyme is a 2-hydroxy-dATP diphosphatase that also exhibits activity with 8-oxo-dGTP. Trp117 is essential for MTH1 to recognize both 8-oxodGTP and 2-hydroxy-dATP, whereas Asp119 is only essential for recognizing 2-hydroxy-dATP, thus suggesting that origins of the substrate-binding pockets for MTH1 and MutT (from Escherichia coli) are different)
Inhibitors (-): 2-hydroxy-dATP (the hydrolysis of 8-oxo-dGTP (0.01 mM) by wild type and F27A decreases to 42% and 44% of the control in the presence of 0.01 mM 2-hydroxy-dATP. 8-oxo-dGTPase activities of D119A and D119N mutants are not altered in the presence of 2-hydroxy-dATP up to 0.1 mM); 8-oxo-dGTP (the hydrolysis of 2-hydroxy-dATP (0.01 mM) by wild type hMTH1 is inhibited to 50% of the control in the presence of 0.017 mM 8-oxo-dGTP, whereas the W117Y mutant efficiently hydrolyzes 2-hydroxy-dATP even in the presence of 0.1 mM 8-oxodGTP and its initial velocity is 57% of the control); dATP (the 8-oxo-dGTPase activity of wild type hMTH1 decreases to 79.6% of the control in the presence of 0.1 mM dATP)
KM: 0.0087 mM for 2-hydroxy-dATP (pH 8.0, 30°C, wild-type enzyme); 0.0151 mM for 8-oxo-dGTP (pH 8.0, 30°C, wild-type enzyme); 0.017 mM for 2-hydroxy-dATP (pH 8.0, 30°C, mutant enzyme F27A); 0.0302 mM for 8-oxo-dGTP (pH 8.0, 30°C, mutant enzyme D119A); 0.0403 mM for 8-oxo-dGTP (pH 8.0, 30°C, mutant enzyme F27A)
kcat: 9.54 s-1 for 8-oxo-dGTP (pH 8.0, 30°C, mutant enzyme D119A); 25.1 s-1 for 8-oxo-dGTP (pH 8.0, 30°C, mutant enzyme F27A); 25.9 s-1 for 8-oxo-dGTP (pH 8.0, 30°C, wild-type enzyme); 28.7 s-1 for 2-hydroxy-dATP (pH 8.0, 30°C, wild-type enzyme); 31 s-1 for 2-hydroxy-dATP (pH 8.0, 30°C, mutant enzyme F27A)
kcat/KM: 310 mM-1 s-1 for 8-oxo-dGTP (pH 8.0, 30°C, mutant enzyme D119A); 620 mM-1 s-1 for 8-oxo-dGTP (pH 8.0, 30°C, mutant enzyme F27A); 1710 mM-1 s-1 for 8-oxo-dGTP (pH 8.0, 30°C, wild-type enzyme); 1820 mM-1 s-1 for 2-hydroxy-dATP (pH 8.0, 30°C, mutant enzyme F27A); 3300 mM-1 s-1 for 2-hydroxy-dATP (pH 8.0, 30°C, wild-type enzyme)
Function: physiological function (MTH1 hydrolyzes oxidized purine nucleoside triphosphates such as 8-oxo-dGTP, 8-oxo-dATP, 2-hydroxydATP, and 2-hydroxy-rATP to monophosphates, and thus avoids errors caused by their misincorporation during DNA replication or transcription, which may result in carcinogenesis or neurodegeneration)
Variants: D119A (mutation completely abolishes the 2-hydroxy-dATP-hydrolyzing ability, whereas the mutant retains substantial levels of 8-oxo-dGTPase activity); D119N (mutation completely abolishes the 2-hydroxy-dATP-hydrolyzing ability, whereas the mutant retains substantial levels of 8-oxo-dGTPase activity); L150A (mutant enzyme with decrased thermostability. Tm-value is 50°C compared to 65°C for the wild-type enzyme); sequence comparison with the Escherichia coli homolog, MutT, which hydrolyzes only 8-oxo-dGTP and 8-oxo-GTP but not oxidized forms of dATP or ATP. Neither a replacement of the phosphohydrolase module of MTH1 with that of MutT nor deletions of the C-terminal region of MTH1, which is unique for MTH1, alter the substrate specificity of MTH1. In contrast, the substitution of residues at position Trp117 and Asp119 of MTH1, which show apparent chemical shift perturbations with 8-oxo-dGDP in NMR analyses but are not conserved in MutT, affected the substrate specificity. Trp117 is essential for MTH1 to recognize both 8-oxo-dGTP and 2-hydroxy-dATP, whereas Asp119 is only essential for recognizing 2-hydroxy-dATP, thus suggesting that origins of the substrate-binding pockets for MTH1 and MutT are different; V156A (mutant enzyme with decrased thermostability. Tm-value is 61°C compared to 65°C for the wild-type enzyme); W117A (the specific activities for 2-hydroxy-dATPase and 8-oxo-dGTPase is decreased significantly compared to wild-type activity. About 10% levels of 2-hydroxy-dATPase and 8-oxo-dGTPase activities compared with wild type hMTH1 are detected in the crude extracts, whereas no activity is detected in the purified preparation); W117Y (the specific activities for 8-oxo-dGTPase is decreased significantly compared to wild-type activity, 2-hydroxy-dATPase activity exceeds wild type level)
pH optimum: 8 (assay at)
Temperature optimum: 30 °C (assay at)
Thermal stability: 50 °C (Tm-value for mutant enzyme L150A); 55 °C (10 min, wild type hMTH1 retains 94% of the activity in the untreated extracts, mutant enzyme L150A retains 26% of the activity in the untreated extracts); 61 °C (Tm-value for mutant enzyme V156A); 65 °C (Tm-value for wild-type enzyme. 10 min, wild type hMTH1 retains 49% of the activity in the untreated extracts, mutant enzyme L150A retains 14% of the activity in the untreated extracts)
Names used: MTH1

Mishima, M.; Sakai, Y.; Itoh, N.; Kamiya, H.; Furuichi, M.; Takahashi, M.; Yamagata, Y.; Iwai, S.; Nakabeppu, Y.; Shirakawa, M. Structure of human MTH1, a Nudix family hydrolase that selectively degrades oxidized purine nucleoside triphosphates (2004), J. Biol. Chem., 279, 33806-33815.
Organisms: Homo sapiens
Protein: NUDT1 (P36639)
Natural substrates and products: 2-hydroxy-dATP + H2O -> 2-hydroxy-dAMP + diphosphate (human MTH1 hydrolyzes oxidized purine nucleoside triphosphates, such as 8-oxo-dGTP and 2-oxo-dATP, to monophosphates, thereby preventing the misincorporation of these oxidized nucleotides during replication); 8-oxo-dGTP + H2O -> 8-oxo-dGMP + diphosphate (human MTH1 hydrolyzes oxidized purine nucleoside triphosphates, such as 8-oxo-dGTP and 2-oxo-dATP, to monophosphates, thereby preventing the misincorporation of these oxidized nucleotides during replication. This enzyme is a 2-hydroxy-dATP diphosphatase that also exhibits activity with 8-oxo-dGTP)
Substrates and products: 2-hydroxy-dATP + H2O -> 2-hydroxy-dAMP + diphosphate; 8-oxo-dGTP + H2O -> 8-oxo-dGMP + diphosphate (MTH1 catalyzes hydrolysis of 8-oxo-dGTP through nucleophilic substitution of water at the beta-phosphate. The side chains of Asp119 and Asn33 play an essential role in 2-OH-dATP recognition, whereas the indole ring of Trp117 may be important for interacting with the purine bases of substrate nucleotides. Solution structure of MTH1 solved by multidimensional heteronuclear NMR spectroscopy, identification of the substrate interaction pocket. This enzyme is a 2-hydroxy-dATP diphosphatase that also exhibits activity with 8-oxo-dGTP)
Variants: D119A (the mutant enzyme has about half of the wild-type activity for 8-oxo-dGTP but shows almost no activity for 2-hydroxy-dATP); D119N (the mutant enzyme has about half of the wild-type activity for 8-oxo-dGTP but shows almost no activity for 2-hydroxy-dATP); N33A (mutation decreases catalytic activity toward 2-hydroxy-dATP to 5% of the wild-type activity. The mutant shows 14% of the wild-type 8-oxo-dGTP activity); N33E (mutation decreases catalytic activity toward 2-hydroxy-dATP to 53% of the wild-type activity. Activity towards 8-oxo-dGTP is totally abolished)
Names used: MTH1

Takahashi, M.; Maraboeuf, F.; Sakai, Y.; Yakushiji, H.; Mishima, M.; Shirakawa, M.; Iwai, S.; Hayakawa, H.; Sekiguchi, M.; Nakabeppu, Y. Role of tryptophan residues in the recognition of mutagenic oxidized nucleotides by human antimutator MTH1 protein (2002), J. Mol. Biol., 319, 129-139.
Organisms: Homo sapiens
Protein: NUDT1 (P36639)
Variants: W117A (the fluorescence of the modified protein is weaker than that of wild-type MTH1. The modified protein exhibits no hydrolysis of either 8-oxo-dGTP or 2-hydroxy-dATP)
Names used: MTH1

Yakushiji, H.; Maraboeuf, F.; Takahashi, M.; Deng, Z.S.; Kawabata, S.; Nakabeppu, Y.; Sekiguchi, M. Biochemical and physicochemical characterization of normal and variant forms of human MTH1 protein with antimutagenic activity (1997), Mutat. Res., 384, 181-194.
Organisms: Homo sapiens
Natural substrates and products: 8-oxo-dGTP + H2O -> 8-oxo-dGMP + diphosphate (8-oxo-dGTP i.e. 8-oxo-7,8-dihydro-2'-deoxyguanosine 5'-triphosphate is produced during cellular metabolism, and its misincorporation into DNA causes mutation. MTH1 hydrolyzes 8-oxo-dGTP to the corresponding nucleoside monophosphate, thereby preventing misincorporation of 8-oxo-7,8-dihydroguanine into DNA. This enzyme is a 2-hydroxy-dATP diphosphatase that also exhibits activity with 8-oxo-dGTP)
Substrates and products: 8-oxo-dGTP + H2O -> 8-oxo-dGMP + diphosphate (8-oxo-dGTP i.e. 8-oxo-7,8-dihydro-2'-deoxyguanosine 5'-triphosphate. This enzyme is a 2-hydroxy-dATP diphosphatase that also exhibits activity with 8-oxo-dGTP)
Variants: V83M (Met83-MTH1 is more thermolabile than that of Val83-MTH1. Substitution of valine for methionine at the residue 83 of MTH1 protein appears to lead to alteration in the secondary structure which renders the protein more labile than the normal type protein)
Thermal stability: 55 °C (10 min, both types of MTH1 protein (Met83-MTH1 and Val83-MTH1) retain full activity until the temperature reaches 55°C); 60 °C (5 min, Met83-MTH1 loses 31-46% of its activity, Val83-MTH1 retains full activity)
Cloning: both types of MTH1 protein (Met83-MTH1 and Val83-MTH1) are expressed in Escherichia coli mutT- cells
Names used: MTH1

Nakabeppu, Y.; Oka, S.; Sheng, Z.; Tsuchimoto, D.; Sakumi, K. Programmed cell death triggered by nucleotide pool damage and its prevention by MutT homolog-1 (MTH1) with oxidized purine nucleoside triphosphatase (2010), Mutat. Res., 703, 51-58.
Organisms: Homo sapiens, Mus musculus
Natural substrates and products: 8-oxo-dGTP + H2O -> 8-oxo-dGMP + diphosphate (8-oxo-dGTP i.e. 8-oxo-7,8-dihydro-2'-deoxyguanosine 5'-triphosphate) [Mus musculus]; 8-oxo-dGTP + H2O -> 8-oxo-dGMP + diphosphate (8-oxo-dGTP i.e. 8-oxo-7,8-dihydro-2'-deoxyguanosine 5'-triphosphate. This enzyme is a 2-hydroxy-dATP diphosphatase that also exhibits activity with 8-oxo-dGTP) [Homo sapiens]
Substrates and products: 2-hydroxy-ATP + H2O -> 2-hydroxy-AMP + diphosphate [Mus musculus, Homo sapiens]; 2-hydroxy-dATP + H2O -> 2-hydroxy-dAMP + diphosphate [Mus musculus, Homo sapiens]; 8-oxo-ATP + H2O -> 8-oxo-AMP + diphosphate [Mus musculus, Homo sapiens]; 8-oxo-dATP + H2O -> 8-oxo-dAMP + diphosphate [Mus musculus, Homo sapiens]; 8-oxo-GTP + H2O -> 8-oxo-GMP + diphosphate (8-oxo-dGTP i.e. 8-oxo-7,8-dihydro-2'-deoxyguanosine 5'-triphosphate) [Mus musculus, Homo sapiens]
KM: 0.0043 mM for 2-hydroxy-dATP (pH and temperature not specified in the publication) [Homo sapiens]
kcat/KM: 0.00168 mM-1 s-1 for 2-hydroxy-dATP (pH and temperature not specified in the publication) [Homo sapiens]
Function: malfunction (MTH1-null mouse embryo fibroblasts are highly susceptible to cell dysfunction and death caused by exposure to H2O2, with condensed nuclei and degenerated mitochondria in which electron dense deposits are seen in place of intact cristae. The cell death observed is not dependent on either poly(ADP-ribose) polymerase or caspases. A continuous accumulation of 8-oxoG, both in the nuclear and mitochondrial DNA, is observed after exposure to H2O2. All of the H2O2-induced alterations observed in MTH1-null MEFs are effectively suppressed by the expression of wild-type human MTH1) [Mus musculus]; physiological function (MTH1, a major sanitizing enzyme for oxidized nucleotide pools plays a crucial role by suppressing their accumulation in cellular DNA. In addition to oxidized purine deoxyribonucleoside triphosphates, MTH1 efficiently hydrolyzes oxidized purine ribonucleoside triphosphates such as 2-hydroxy-ATP, 8-oxo-ATP and, to a lesser extent, 8-oxo-GTP) [Mus musculus, Homo sapiens]
Expression: up-regulated (oxidative stress in brain induces expression of MTH1 especially in microglia, thus avoiding cellular dysfunction) [Mus musculus, Homo sapiens]
Source tissue: brain (oxidative stress in brain induces expression of MTH1 especially in microglia, thus avoiding cellular dysfunction) [Mus musculus, Homo sapiens]; embryonic fibroblast [Mus musculus]
Names used: MTH1 [Mus musculus, Homo sapiens]

Song, X.N.; Zhang, L.Q.; Liu, D.G.; Lin, J.; Zheng, J.D.; Dai, D.P.; Hei, A.L.; Hayakawa, H.; Sekiguchi, M.; Cai, J.P. Oxidative damage to RNA and expression patterns of MTH1 in the hippocampi of senescence-accelerated SAMP8 mice and Alzheimer's disease patients (2011), Neurochem. Res., 36, 1558-1565.
Organisms: Homo sapiens, Mus musculus, Mus musculus SAMP8
Expression: down-regulated (age-related accumulation of 8-oxoguanine in RNA is correlated with decreased expression of MTH1) [Mus musculus]; down-regulated (increased amounts of 8-oxoguanine in the RNA, and decreased expression of MTH1 are observed in the hippocampi of patients suffering from Alzheimer's disease) [Homo sapiens]
Source tissue: hippocampus (age-related accumulation of 8-oxoguanine in RNA is correlated with decreased expression of MTH1) [Mus musculus]; hippocampus (increased amounts of 8-oxoguanine in the RNA, and decreased expression of MTH1 are observed in the hippocampi of patients suffering from Alzheimer's disease) [Homo sapiens]
Application: medicine (increased amounts of 8-oxoguanine in the RNA, and decreased expression of MTH1 are observed in the hippocampi of patients suffering from Alzheimer's disease) [Homo sapiens]
Names used: MTH1 [Mus musculus, Homo sapiens]

Fujikawa, K.; Kamiya, H.; Yakushiji, H.; Nakabeppu, Y.; Kasai, H. Human MTH1 protein hydrolyzes the oxidized ribonucleotide, 2-hydroxy-ATP (2011), Nucleic Acids Res., 29, 449-454.
Organisms: Homo sapiens
Substrates and products: 2-hydroxy-ATP + H2O -> 2-hydroxy-AMP + diphosphate; 2-hydroxy-dATP + H2O -> 2-hydroxy-dAMP + diphosphate (is more efficiently hydrolyzed to the monophosphate than is 8-oxo-dGTP); 8-oxo-ATP + H2O -> 8-oxo-AMP + diphosphate (product: poor substrate); 8-oxo-dATP + H2O -> 8-oxo-dAMP + diphosphate; 8-oxo-dGTP + H2O -> 8-oxo-dGMP + diphosphate (this enzyme is a 2-hydroxy-dATP diphosphatase that also exhibits activity with 8-oxo-dGTP); 8-oxo-GTP + H2O -> 8-oxo-GMP + diphosphate (poor substrate); dGTP + H2O -> dGMP + diphosphate (poor substrate)
KM: 0.0043 mM for 2-hydroxy-ATP (pH 8.0, 30°C); 0.0083 mM for 2-hydroxy-dATP (pH 8.0, 30°C); 0.0139 mM for 8-oxo-dATP (pH 8.0, 30°C); 0.0152 mM for 8-oxo-dGTP (pH 8.0, 30°C); 0.051 mM for 8-oxo-ATP (pH 8.0, 30°C); 0.055 mM for 8-oxo-GTP (pH 8.0, 30°C); 0.258 mM for dGTP (pH 8.0, 30°C)
kcat: 1.1 s-1 for 8-oxo-ATP (pH 8.0, 30°C); 2.6 s-1 for 8-oxo-GTP (pH 8.0, 30°C); 4.7 s-1 for 2-hydroxy-ATP (pH 8.0, 30°C); 10.8 s-1 for 8-oxo-dATP (pH 8.0, 30°C); 12.3 s-1 for 8-oxo-dGTP (pH 8.0, 30°C); 13.9 s-1 for 2-hydroxy-dATP (pH 8.0, 30°C); 15.7 s-1 for dGTP (pH 8.0, 30°C)
kcat/KM: 22 mM-1 s-1 for 8-oxo-ATP (pH 8.0, 30°C); 47 mM-1 s-1 for 8-oxo-GTP (pH 8.0, 30°C); 60 mM-1 s-1 for dGTP (pH 8.0, 30°C); 780 mM-1 s-1 for 8-oxo-dATP (pH 8.0, 30°C); 810 mM-1 s-1 for 8-oxo-dGTP (pH 8.0, 30°C); 1093 mM-1 s-1 for 2-hydroxy-ATP (pH 8.0, 30°C); 1680 mM-1 s-1 for 2-hydroxy-dATP (pH 8.0, 30°C)
pH optimum: 8 (assay at)
Temperature optimum: 30 °C (asay at)
Names used: MTH1

Ishibashi, T.; Hayakawa, H.; Ito, R.; Miyazawa, M.; Yamagata, Y.; Sekiguchi, M. Mammalian enzymes for preventing transcriptional errors caused by oxidative damage (2005), Nucleic Acids Res., 33, 3779-3784.
Organisms: Homo sapiens
Natural substrates and products: 8-oxo-GTP + H2O -> 8-oxo-GMP + diphosphate (this enzyme is a 2-hydroxy-dATP diphosphatase that also exhibits activity with 8-oxo-dGTP)
Substrates and products: 8-oxo-GDP + H2O -> 8-oxo-GMP + phosphate (Vmax/Km is 4% of the value for 8-oxo-GTP); 8-oxo-GTP + H2O -> 8-oxo-GMP + diphosphate (the MTH1 protein has the ability to cleave the phosphoanhydride bond between the alpha and the beta phosphate of 8-oxoguanine-containing nucleoside di- and triphosphates. This enzyme is a 2-hydroxy-dATP diphosphatase that also exhibits activity with 8-oxo-dGTP); GTP + H2O -> GMP + diphosphate (Vmax/Km is 31% of the value for 8-oxo-GTP); Vmax/Km for GDP is 0.3% of the value for 8-oxo-GTP
KM: 0.044 mM for 8-oxo-GDP (pH 8.0, 30°C); 0.29 mM for 8-oxo-GTP (pH 8.0, 30°C); 0.79 mM for GTP (pH 8.0, 30°C)
Function: physiological function (is produced in cells by reactive oxygen species normally formed during cellular metabolic processes. This oxidized base can pair with both adenine and cytosine, and thus the existence of this base in messenger RNA would cause translational errors. The elimination of 8-oxoguanine-containing ribonucleotides from the precursor pool is important to ensure accurate protein synthesis. Both NUDT5 and MTH1 are involved in this process in human cells)
pH optimum: 8 (assay at)
Temperature optimum: 30 °C (assay at)
Cloning: the increase in the production of erroneous proteins by oxidative damage is 28fold over the wild-type cells in Escherichia coli mutT deficient cells. By the expression of MTH1 in the cells, it is reduced to 1.2fold
Names used: MTH1

Bialkowski, K.; Szpila, A.; Kasprzak, K.S. Up-regulation of 8-oxo-dGTPase activity of MTH1 protein in the brain, testes and kidneys of mice exposed to (137)Cs gamma radiation (2009), Radiat. Res., 172, 187-197.
Organisms: Mus musculus
Natural substrates and products: 2-hydroxy-dATP + 2 H2O -> 2-hydroxy-dAMP + 2 phosphate (8-oxo-dGTP i.e. 8-oxo-7,8-dihydro-2'-deoxyguanosine 5'-triphosphate. MTH1 protein is an antimutagenic (2'-deoxy) ribonucleoside 5'-triphosphate pyrophosphohydrolase that prevents the incorporation of oxidatively modified nucleotides into nucleic acids. It decomposes most specifically the miscoding products of oxidative damage to purine nucleic acid precursors (e.g. 8-oxo-dGTP, 2-hydroxy-dATP, 2-hydroxy-ATP, 8-oxo-GTP) that may cause point mutations or transcription errors when incorporated into DNA and RNA, respectively); 8-oxo-dGTP + H2O -> 8-oxo-dGMP + diphosphate (8-oxo-dGTP i.e. 8-oxo-7,8-dihydro-2'-deoxyguanosine 5'-triphosphate. MTH1 protein is an antimutagenic (2'-deoxy) ribonucleoside 5'-triphosphate pyrophosphohydrolase that prevents the incorporation of oxidatively modified nucleotides into nucleic acids. It decomposes most specifically the miscoding products of oxidative damage to purine nucleic acid precursors (e.g. 8-oxo-dGTP, 2-hydroxy-dATP, 2-hydroxy-ATP, 8-oxo-GTP) that may cause point mutations or transcription errors when incorporated into DNA and RNA, respectively. This enzyme is a 2-hydroxy-dATP diphosphatase that also exhibits activity with 8-oxo-dGTP)
Substrates and products: 2-hydroxy-dATP + 2 H2O -> 2-hydroxy-dAMP + 2 phosphate; 8-oxo-dGTP + H2O -> 8-oxo-dGMP + diphosphate (8-oxo-dGTP i.e. 8-oxo-7,8-dihydro-2'-deoxyguanosine 5'-triphosphate. This enzyme is a 2-hydroxy-dATP diphosphatase that also exhibits activity with 8-oxo-dGTP)
Expression: up-regulated (a statistically significant induction of 8-oxo-dGTPase by 137Cs gamma radiation (given as a single whole-body dose (1 Gy/min)) is found in brains, testes and kidneys but not in lungs, hearts or livers)
Source tissue: brain (a statistically significant induction of 8-oxo-dGTPase by 137Cs gamma radiation (given as a single whole-body dose (1 Gy/min)) is found in brains, testes and kidneys but not in lungs, hearts or livers); kidney (a statistically significant induction of 8-oxo-dGTPase by 137Cs gamma radiation (given as a single whole-body dose (1 Gy/min)) is found in brains, testes and kidneys but not in lungs, hearts or livers); testis (a statistically significant induction of 8-oxo-dGTPase by 137Cs gamma radiation (given as a single whole-body dose (1 Gy/min)) is found in brains, testes and kidneys but not in lungs, hearts or livers)
Application: medicine (measurements of 8-oxo-dGTPase activity in brains, testes and kidneys may serve as a rough indicator rather than a quantifiable marker of radiation-induced oxidative stress)
Names used: (2'-deoxy) ribonucleoside 5'-triphosphate pyrophosphohydrolase; MTH1